Pathway figure: Model for OTUD7B deubiquitination of TRAF3 and inhibition of NIK to suppress LCL161-induced lung cancer cell invasion and migration
Paper: OTUD7B suppresses Smac mimetic-induced lung cancer cell invasion and migration via deubiquitinating TRAF3. Boxiang Zhang, et al. J Exp Clin Cancer Res. 2020;39:244. PMC7667862, F9
Possible Homo sapiens genes, matched automatically to the figure's text: OTUD7B, CD40, TRAF3, RELB

Caption: A model for OTUD7B deubiquitination of TRAF3 and inhibition of NIK to suppress LCL161-induced lung cancer cell invasion and migration. LCL161 activates the non-canonical NF-κB pathway via NIK accumulation and processing of p100 to p52, increasing the mRNA levels of NF-κB target genes to promote lung cancer cell invasion and migration. OTUD7B deubiquitinates TRAF3 and inhibits NIK and NF-κB pathways to suppress LCL161-induced cell invasion and migration. C194S/H358R(CH) in the OTU domain of OTUD7B and OTUD7B(CH) cannot deubiquitinate TRAF3 and regulate pathways such as wildtype OTUD7B can
